peroxycarbonic acid
Homo sapiens, Comparative Toxicogenomics Database, MeSH C512862

Interactions in context:
- [Bicarbonates co-treated with Carbon Dioxide] promotes the reaction [SOD1 protein binds to peroxycarbonic acid] (PMID 19243126)
- [[Bicarbonates co-treated with Carbon Dioxide] promotes the reaction [SOD1 protein binds to peroxycarbonic acid]] which results in increased reduction of peroxycarbonic acid (PMID 19243126)
- [[[Bicarbonates co-treated with Carbon Dioxide] promotes the reaction [SOD1 protein binds to peroxycarbonic acid]] which results in increased reduction of peroxycarbonic acid] which results in increased chemical synthesis of Carbonates (PMID 19243126)
- SOD1 protein binds to peroxycarbonic acid (PMID 19243126)
